Organism: Homo sapiens
Source: UniProt family, family

Members (2):
VAPA, VAPB

Category: VAMP-associated protein (VAP) (TC 9.B.17)